# VCAN
Type: protein
Organism: Homo sapiens
Identifier: P13611
Protein name: Versican core protein

Curated causal relations that act on it:
- TP53 (Cellular tumor antigen p53) increases the expression of VCAN by transcriptional regulation.
  Evidence (PMID 12438652; Homo sapiens): By using in vitro and in vivo assays, we showed CSPG2 to be directly transactivated by p53.
- miRNA-30a-5p (microRNA) destabilizes VCAN by post transcriptional regulation.
  Evidence (PMID 37032373; Homo sapiens, A-549 cell): Besides, dual-luciferase assay validated the targeting relationship between miRNA-30a-5p and VCAN. MiRNA-30a-5p, by negatively regulating VCAN, was capable of hindering LUAD cell proliferation, migration, invasion, adhesion, viability and EMT.